Automatic matches of the figure's words to Homo sapiens gene names (unchecked): C3, CFH, CFI, CFB, CFD

Caption: The two fates of C3b generated in the retina. On C3 activation, the resulting C3b may be either proteolytically cleaved (inactivated) or generate a C3 convertase (C3bBb) to produce more C3b (a feedback or amplification loop). On the left, the combined action of regulatory proteins factor H (CFH) and factor I (CFI) cleave and inactivate C3b, resulting in iC3b, which does not participate in the amplification process. On the right, C3b, together with factor B (FB) and factor D (FD), forms a C3 convertase, which, in turn, cleaves C3 and generates more active C3b. Thus, variants seen in AMD, such as a loss of function (LOF) in CFH (e.g., R1210C), LOF in CFI, or a gain of function in C3 (e.g., K155Q) (e.g., Refs. 65, 69, 73), would alter the balance toward excessive complement activation and thereby could enhance tissue damage. Not shown in this diagram is that properdin stabilizes (positive regulator) the alternative pathway C3 convertase, increasing its half-life up to 10-fold (20–30 seconds to 3–4 minutes). Reprinted with permission from Seddon JM, Yu Y, Miller EC, et al. Rare variants in CFI, C3 and C9 are associated with high risk of advanced age-related macular degeneration. Nat Genet. 2013;45:1366–1370. Copyright 2013 Nature America, Inc., part of Springer Nature.
Paper: Macular Degeneration Epidemiology: Nature-Nurture, Lifestyle Factors, Genetic Risk, and Gene-Environment Interactions – The Weisenfeld Award Lecture. Johanna M. Seddon. Invest Ophthalmol Vis Sci. 2017 Dec;58(14):6513-6528. PMC5749242, F5
Pathway figure: The two fates of C3b generated in the retina
